# SCF(COI1) ubiquitin ligase complex, variant CUL2-RBX1A-ASK11
Organism: Arabidopsis thaliana
Complex Portal accession: CPX-1481
Also called: Cullin-RING ubiquitin Ligase 1 complex; Cullin-Really Interesting New Gene E3 Ligase 1; Cullin-RING E3 ubiquitin ligase 1; SCF-COI1 ubiquitin-ligase complex; CRL1 complex; Cullin-RING Ligase 1 complex
Assembly: Heterotetramer

SCF(COI1) is a member of the SCF (Skp1-Cullin-F-box) E3 ubiquitin ligase family, which catalyse the last step of ubiquitination cascade, promoting transfer of ubiquitin from an E2 enzyme to form a covalent bond with a substrate lysine. It perceives jasmonate signal and degrades Jasmonate ZIM Domain (JAZ) proteins, which repress the transcription factor MYC2 (Q39204) that binds to cis-acting elements of jasmonate response genes.

Properties: CUL2 is rigid and elongated and functions as a scaffold in the complex. ASK11 binds to the N-terminal Cullin repeat region 1 of CUL2 (CR1) and acts as an adapter recruiting the F-box protein COI1 which binds jasmonate and the substrate JAZ proteins. RBX1A binds to the C-terminal cullin-homology domain of CUL2 (CH) and recruits the E2 enzyme. N-terminal tri-helical F-box motif of COI1 binds to ASK11 via its C-terminal horseshoe-shaped solenoid domain formed by 18 tandem leucine-rich repeats (LRR). The top surface of the COI1 LRR domain has three long intra-repeat loops (loop-2, loop-12 and loop-14) that are involved in hormone and polypeptide substrate binding. The short Glu200-Val220 sequence of JAZ family protein TIFY10A (Q9LMA8) functions as the JAZ1 degron. Inositol pentakisphosphate functions as a cofactor of COI1 and potentiates jasmonate perception by the complex.

Gene Ontology: jasmonic acid mediated signaling pathway (GO:0009867); response to jasmonic acid (GO:0009753); SCF ubiquitin ligase complex (GO:0019005)

Components:
jasmonates (CHEBI:24937), 1 copy
zinc(2+) (CHEBI:29105), 3 copies
COI1 (Coronatine-insensitive protein 1, UniProt O04197), 1 copy
ASK11 (SKP1-like protein 11, UniProt O49484), 1 copy
RBX1A (RING-box protein 1a, UniProt Q940X7), 1 copy
CUL2 (Cullin-2, UniProt Q9SRZ0), 1 copy

EC: 2.3.2.27
Evidence: biological system reconstruction evidence based on inference from background scientific knowledge used in manual assertion (ECO:0005547)
References: PMID 21554755, PMID 20927106